Regulon: Purine regulon
Species: Staphylococcus capitis SK14
Database: RegPrecise 3
Biological process: Purine metabolism
Effector: Adenine; Guanine
Regulator family: RF00167
Regulog: Purine - Staphylococcaceae
Regulator type: RNA regulatory element
Size: 4 genes in 1 operons
Method: comparative genomics reconstruction; positions are relative to the first gene's start codon

Regulated operons:
- xpt-pbuX-guaB-guaA. Element: ATTAAATAATTTATA... at -391 (score 75.3). Genes: xpt (STACA0001_1455): Xanthine phosphoribosyltransferase (EC 2.4.2.22); pbuX (STACA0001_1456): Xanthine permease; guaB (STACA0001_1457): Inosine-5'-monophosphate dehydrogenase (EC 1.1.1.205); guaA (STACA0001_1458): GMP synthase [glutamine-hydrolyzing] (EC 6.3.5.2).
